Taste transduction and channel synapses in taste buds
Taste transduction and channel synapses in taste buds. Akiyuki Taruno, et al. Pflugers Arch. ;473(1):3-13. PMC9386877, F1

Signal transduction and neurotransmission of tastes. a Taste coding in taste buds. Each taste quality is generally sensed by dedicated taste cells: sweet, bitter, umami, sour, and sodium cells. Whereas sour taste cells are designated as type III cells, sweet, bitter, and umami taste cells are considered together as type II cells because they share a common signaling cascade. Note that high-salt taste relies on bitter and sour cells. b Sour transduction in type III cells involves OTOP1 and Kir2.1 as the H+ sensor and signal amplifier channels, respectively, and employs conventional vesicular synapses for neurotransmission. c Among type II cells, sweet, umami, and bitter cells differ in the types of taste receptors but share a similar signaling pathway, where the activation of TRPM5 channels generates a depolarization to trigger action potential firing. Sodium taste transduction is initiated by Na+ influx through ENaC, which induces a supra-threshold depolarization for action potential generation. Both type II cells and sodium taste cells employ the channel synapse involving CALHM1/3 channels as the conduit for action potential-dependent neurotransmitter release. OTOP1, Otopetrin1; Kir2.1, inward rectifier K+ channel; ΔpH, intracellular acidification; PLCβ2, phospholipase Cβ2; IP3, inositol trisphosphate; DAG, diacylglycerol; ER, endoplasmic reticulum; IP3R3, inositol trisphosphate receptor type 3; TRPM, transient receptor potential melastatin; CALHM, calcium homeostasis modulator; ENaC, epithelial Na+ channel

Automatic matches of the figure's words to Homo sapiens gene names (unchecked): TRPM5, OTOP1, CALHM1, CALHM3
